Selenoprotein P (gene SEPP1, UniProt P49908, HMDBP10716, locus 5q31); also called SeP

Organism: Homo sapiens
Location: Secreted
General function: Involved in selenium binding
Specific function: Might be responsible for some of the extracellular antioxidant defense properties of selenium or might be involved in the transport of selenium. May supply selenium to tissues such as brain and testis
Domains: SelP_C (PF04593), SelP_N (PF04592)

Associated metabolites
Selenium; Selenocysteine

Gene Ontology
Function: binding; selenium binding

References
PMID 19159218, PMID 15489334, PMID 16335952, PMID 15372022, PMID 19824718, PMID 8421687, PMID 8142465, PMID 9735174, PMID 10775431, PMID 7931697